Amifostine
Mus musculus, Comparative Toxicogenomics Database, MeSH D004999

Amifostine results in decreased expression of protein:
- Nfkbia (PMID 10590050)

Interactions in context:
- Amifostine inhibits the reaction [IL6 protein results in increased phosphorylation of MYL2 protein] (PMID 19010997)
- Amifostine inhibits the reaction [Lipopolysaccharides results in increased activity of and results in increased phosphorylation of MAPK14 protein] (PMID 19010997)
- Amifostine inhibits the reaction [Lipopolysaccharides results in increased activity of MPO protein] (PMID 19010997)
- Amifostine inhibits the reaction [Hydrogen Peroxide results in increased phosphorylation of MYL2 protein] (PMID 19010997)
- Amifostine inhibits the reaction [Benzene results in decreased expression of PCNA protein] (PMID 17661222)

Effects on cell and tissue processes:
- Amifostine promotes the reaction [Idarubicin results in increased apoptotic DNA fragmentation], in Spleen, Cells (PMID 11813290)
- Amifostine inhibits the reaction [Idarubicin results in increased apoptotic process], in Liver, Cells (PMID 11813290)
- Amifostine results in decreased apoptotic process, in Myeloid Progenitor Cells (PMID 10590050)
- Amifostine inhibits the reaction [Lipopolysaccharides results in increased neutrophil extravasation], in Lung (PMID 19010997)
- Amifostine inhibits the reaction [Lipopolysaccharides results in increased response to oxidative stress], in Lung (PMID 19010997)
